PCDHGA8 (Homo sapiens): relations recorded in Comparative Toxicogenomics Database

PCDHGA8 is affected by 2,2',4,4'-Tetrabromodiphenyl ether [PMID 23146750]; Benzo[k]fluoranthene [PMID 21635667]; aflatoxin B1 [PMID 27153756]; all-trans-retinoic acid [PMID 23724009]; amosite asbestos [PMID 29626692]; arsenite(3-) [PMID 23974009]; crocidolite asbestos [PMID 29626692]; dioxygen [PMID 24236059]; doxorubicin [PMID 29803840]; gold molecular entity [PMID 34973136]; valproic acid [PMID 29154799].